Negative regulation of Amyloid-beta precursor protein/APP processing by SORL1 (Human)
Organism: Homo sapiens
Type: Gene Ontology causal activity model
Gene products: APP, PSEN1, SORL1

Activities in causal order:
1. protein transporter activity, enabled by SORL1 [PMID 16174740]
   input: APP [PMID 16174740]
   occurs in: early endosome membrane (part of trans-Golgi network) [PMID 16174740]
   part of: retrograde transport, endosome to Golgi (part of negative regulation of amyloid-beta formation) [PMID 16174740]
   removes input for (-) step 2 (PSEN1 endopeptidase activity) [PMID 16174740]

2. endopeptidase activity, enabled by PSEN1 [PMID 12297508]
   input: APP [PMID 30630874]
   part of: amyloid-beta formation [PMID 26280335]
   directly negatively regulates (-) step 3 (APP receptor ligand activity) [PMID 12297508]

3. receptor ligand activity, enabled by APP [PMID 16174740]
   occurs in: early endosome membrane [PMID 16174740]